EC 1.6.1.3: NAD(P)(+) transhydrogenase

Reaction catalysed:
- NAD(+) + NADPH = NADH + NADP(+)
Other names: NAD(+) transhydrogenase; NADH-NADP(+)-transhydrogenase; NADH transhydrogenase; NADPH-NAD(+) oxidoreductase; NADPH-NAD(+) transhydrogenase; nicotinamide nucleotide transhydrogenase; pyridine nucleotide transferase; pyridine nucleotide transhydrogenase
Comments:
- A flavoprotein (FAD).
- The main function of the enzyme is to oxidize excess of NADPH, forming NADH that supplies electrons to the respiratory chain. cf. EC 7.1.1.1.
- This entry stands for enzymes whose stereo-specificity with respect to NADPH is not known (cf. EC 1.6.1.1).
Class: Oxidoreductases (EC 1.-.-.-) > Acting on NADH or NADPH (EC 1.6.-.-) > With NAD(+) or NADP(+) as acceptor (EC 1.6.1.-)
Rhea reactions: NAD(+) + NADPH = NADH + NADP(+) (RHEA:11692)
